# F2r
Organism: Mus musculus
Protein name: Proteinase-activated receptor 1

Ligands in cell-cell communication lists:
F2 (Prothrombin): listed by Baccin 2020, Cain 2020, CellChatDB v2, ConnectomeDB2025, Ding 2016, LIANA mouse consensus, NicheNet v1, OmniPath ligrecextra, Skelly 2018, Yuzwa 2016; PARs signalling; secreted signaling; KEGG: mmu04080; inferred from the human pair; stimulation; ecm ligand; curators' verdict: not expressed; PMID 10978167, 12563219, 8136362, 11356985, 10644723, 18250335, 9058715, 15707890, 20236938, 22972936, 14652070, 19586901, 23450633
Plg (Plasminogen): listed by Baccin 2020, Cain 2020, ConnectomeDB2025, LIANA mouse consensus, NicheNet v1, OmniPath ligrecextra, Skelly 2018; inferred from the human pair; predicted; stimulation; secreted ligand; curators' verdict: not expressed; PMID 10978167
Gnai2 (Guanine nucleotide-binding protein G(i) subunit alpha-2): listed by Cain 2020, LIANA mouse consensus, OmniPath ligrecextra, Skelly 2018; PMID 10644723, 8982657, 16189514
Ctsg (Cathepsin G): listed by CellChatDB v2, NicheNet v1, OmniPath ligrecextra; PARs signalling; secreted signaling; KEGG: mmu04080; stimulation; PMID 10978167
Gzma (Granzyme A): listed by CellChatDB v2, LIANA mouse consensus, OmniPath ligrecextra; PARs signalling; secreted signaling; KEGG: mmu04080; stimulation
Try4 (Trypsin-4): listed by CellChatDB v2, LIANA mouse consensus, OmniPath ligrecextra; PARs signalling; secreted signaling; KEGG: mmu04080; stimulation
Try5 (Trypsin-5): listed by CellChatDB v2, LIANA mouse consensus, OmniPath ligrecextra; PARs signalling; secreted signaling; KEGG: mmu04080; stimulation
Prss2 (Anionic trypsin-2): listed by CellChatDB v2, LIANA mouse consensus; PARs signalling; secreted signaling; KEGG: mmu04080
Try10: listed by CellChatDB v2, LIANA mouse consensus; PARs signalling; secreted signaling; KEGG: mmu04080
Agt (Angiotensinogen): listed by NicheNet v1; predicted
Anxa1 (Annexin A1): listed by NicheNet v1; predicted
App (Amyloid-beta precursor protein): listed by NicheNet v1; predicted
Avp (Vasopressin-neurophysin 2-copeptin): listed by NicheNet v1; predicted
Cck (Cholecystokinin): listed by NicheNet v1; predicted
Edn1 (Endothelin-1): listed by NicheNet v1; predicted
Edn2 (Endothelin-2): listed by NicheNet v1; predicted
Edn3 (Endothelin-3): listed by NicheNet v1; predicted
Gast (Gastrin): listed by NicheNet v1; predicted
Gcg (Pro-glucagon): listed by NicheNet v1; predicted
Ghrl (Appetite-regulating hormone): listed by NicheNet v1; predicted
Gnrh1 (Progonadoliberin-1): listed by NicheNet v1; predicted
Grp (Gastrin-releasing peptide): listed by NicheNet v1; predicted
Hcrt (Hypocretin neuropeptide precursor): listed by NicheNet v1; predicted
Kiss1 (Metastasis-suppressor KiSS-1): listed by NicheNet v1; predicted
Klk1 (Kallikrein-1): listed by CellChatDB v2; KLK signalling; secreted signaling; PMID 35102281, 33543017
Klk14 (Kallikrein-14): listed by CellChatDB v2; KLK signalling; secreted signaling; PMID 35102281
Klk4 (Kallikrein-4): listed by CellChatDB v2; KLK signalling; secreted signaling; PMID 35102281
Klk6: listed by CellChatDB v2; KLK signalling; secreted signaling; PMID 35102281
Klk8 (Kallikrein-8): listed by CellChatDB v2; KLK signalling; secreted signaling; PMID 34552064
Kng1 (Kininogen-1): listed by NicheNet v1; predicted
Nmb (Neuromedin-B): listed by NicheNet v1; predicted
Nms (Neuromedin-S): listed by NicheNet v1; predicted
Nmu (Neuromedin-U): listed by NicheNet v1; predicted
Npff (Pro-FMRFamide-related neuropeptide FF): listed by NicheNet v1; predicted
Nps (Neuropeptide S): listed by NicheNet v1; predicted
Nts (Neurotensin/neuromedin N): listed by NicheNet v1; predicted
Oxt (Oxytocin-neurophysin 1): listed by NicheNet v1; predicted
Pmch (Pro-MCH): listed by NicheNet v1; predicted
Proc (Vitamin K-dependent protein C): listed by NicheNet v1; predicted
Prok1 (Prokineticin-1): listed by NicheNet v1; predicted
Prok2 (Prokineticin-2): listed by NicheNet v1; predicted
Prss3l: listed by CellChatDB v2; PARs signalling; secreted signaling; KEGG: mmu04080
Q4G0C2: listed by OmniPath ligrecextra; stimulation
Q792Y8: listed by OmniPath ligrecextra; stimulation
Q792Y9: listed by OmniPath ligrecextra; stimulation
Q792Z1: listed by OmniPath ligrecextra; stimulation
Q9Z1R9: listed by OmniPath ligrecextra; stimulation
Qrfp (Orexigenic neuropeptide QRFP): listed by NicheNet v1; predicted
Saa1 (Serum amyloid A-1 protein): listed by NicheNet v1; predicted
Tac1 (Protachykinin-1): listed by NicheNet v1; predicted
Tac2: listed by NicheNet v1; predicted
Trh (Pro-thyrotropin-releasing hormone): listed by NicheNet v1; predicted
Uts2 (Urotensin-2): listed by NicheNet v1; predicted
Uts2b (Urotensin-2B): listed by NicheNet v1; predicted
Xcl1 (Lymphotactin): listed by NicheNet v1; predicted